SLC2A12 (Homo sapiens): relations recorded in Comparative Toxicogenomics Database
This database curates links between chemicals and genes. Its gene-to-gene pairs are inferred by rule, often only because both genes are linked to the same chemical, so the cited papers may not show a direct effect.

SLC2A12 has its expression controlled by NOG [PMID 27188386]; TGFB1 [PMID 30165855].
SLC2A12 is affected by 17alpha-ethynylestradiol [PMID 26865667]; 17beta-estradiol [PMID 30165855]; 17beta-hydroxy-5alpha-androstan-3-one [PMID 29581250]; 2,2',5,5'-tetrachlorobiphenyl [PMID 36804509]; 4,4'-sulfonyldiphenol [PMID 34831106]; 8-Br-cAMP [PMID 20147733]; N(alpha)-methyl-L-tryptophan [PMID 31054353]; avobenzone [PMID 31016361]; benzo[a]pyrene [PMID 30157460]; bis(2-chloroethyl) sulfide [PMID 25102026]; bisphenol A [PMID 20170705, 21786754, 25181051, 26063408, 29275510, 30816183 and 2 more]; bisphenol F [PMID 34831106]; cadmium atom [PMID 35301059]; camptothecin [PMID 30720231]; cisplatin [PMID 27392435]; cyclosporin A [PMID 20106945, 27989131]; dorsomorphin [PMID 27188386]; doxorubicin [PMID 29803840]; entinostat [PMID 26272509, 27188386]; folic acid [PMID 21867686]; fulvestrant [PMID 31601247]; genistein [PMID 26865667]; hydroquinone [PMID 31256213]; methylmercury chloride [PMID 28001369]; mono(2-ethylhexyl) phthalate [PMID 36695872].
SLC2A12 is affected by nickel atom [PMID 24768652, 25583101]; niclosamide [PMID 36318118]; paracetamol [PMID 26690555, 29067470]; perfluorononanoic acid [PMID 32588087]; perfluorooctanoic acid [PMID 23427857, 37302725]; phenylmercury acetate [PMID 26272509, 27188386]; rifampicin [PMID 27199754]; silver molecular entity [PMID 29703973]; sodium arsenite [PMID 34032870]; sunitinib [PMID 31533062]; thimerosal [PMID 27188386]; trichostatin A [PMID 24935251, 26272509, 27188386]; valproic acid [PMID 19101580, 23179753, 25979313, 27188386, 29154799]; vorinostat [PMID 26272509, 27188386].